E3 ubiquitin-protein ligase TRIM63 (gene TRIM63, UniProt Q969Q1, HMDBP09318, locus 1p34-p33); also called Iris RING finger protein, MuRF-1, MuRF1, Muscle-specific RING finger protein 1, RING finger protein 28, Striated muscle RING zinc finger protein, Tripartite motif-containing protein 63

Organism: Homo sapiens
Type: enzyme
EC: 2.3.2.27
Location: Nucleus; Cytoplasm
General function: Involved in zinc ion binding
Specific function: E3 ubiquitin ligase. Regulates proteasomal degradation of cardiac troponin I/TNNI3 and probably of other sarcomeric- associated proteins. May play a role in striated muscle atrophy and hypertrophy by regulating an anti-hypertrophic PKC-mediated signaling pathway. May regulate the organization of myofibrils through TTN in muscle cells
Domains: zf-C3HC4 (PF00097), zf-B_box (PF00643)

Associated metabolites:
Adenosine monophosphate; Pyrophosphate; Adenosine triphosphate; Phosphate

Gene Ontology:
Component: cell part; intracellular
Function: ion binding; cation binding; metal ion binding; binding; transition metal ion binding; zinc ion binding; protein binding

References:
PMID 14702039, PMID 15489334, PMID 16710414, PMID 11243782, PMID 12107412, PMID 11283016, PMID 11679633, PMID 11927605